Curated chemical-gene interactions, Comparative Toxicogenomics Database
Organism: Homo sapiens

Effects on cell and tissue processes:
- [ALKBH2 protein results in increased DNA dealkylation involved in DNA repair] which results in decreased abundance of the compound (PMID 26919079)

Compound: 3-methylthymine (MeSH C002347)
